PAS_chr3_0836 regulon
Komagataella phaffii GS115, YEASTRACT+

Systematic name: PAS_chr3_0836
Product: Hypothetical protein
Targets: 1619 genes: 1 with DNA binding evidence, 1619 with expression evidence, 1 with both
Sign: positive means that the factor raises the gene's expression

EMSA (direct evidence; PMID 26828066). Strain Pichia pastoris GS115. Genes bound (1):
PAS_chr4_0821

ChIP (direct evidence; PMID 26828066). Strain Pichia pastoris GS115. Condition: Methanol. Genes bound (1):
PAS_chr4_0821

RT-PCR WT vs TF deletion mutant (indirect evidence; PMID 26828066). Strain Pichia pastoris GS115. Condition: Methanol. Genes regulated, sign not stated (3):
PAS_chr1-1_0332, PAS_chr1-4_0460, PAS_chr4_0821

RT-PCR WT vs TF deletion mutant (indirect evidence; PMID 26828066). Strain Pichia pastoris GS115. Condition: Methanol. Genes positively regulated (2):
PAS_chr1-4_0547, PAS_chr3_0832

RT-PCR WT vs TF deletion mutant (indirect evidence; PMID 26828066). Strain Pichia pastoris GS115. Condition: Oleate. Genes negatively regulated (1):
PAS_chr1-4_0547

RT-PCR WT vs TF deletion mutant (indirect evidence; PMID 26828066). Strain Pichia pastoris GS115. Condition: Oleate. Genes regulated, sign not stated (1):
PAS_chr3_1073

RT-PCR WT vs TF deletion mutant (indirect evidence; PMID 26828066). Strain Pichia pastoris GS115. Condition: Methanol. Genes negatively regulated (1):
PAS_chr4_0152

Enzyme activity: WT vs TF overexpression mutant (indirect evidence; PMID 28150747). Strain Pichia pastoris GS115. Condition: 1% Glycerol. Genes regulated, sign not stated (1):
PAS_chr4_0821

Microarray analysis - wt vs TF overexpression (indirect evidence; PMID 29280481). Strain P. pastoris CBS7435. Condition: Glucose starvation. Genes positively regulated (16):
PAS_chr1-4_0700, PAS_chr3_0832, PAS_chr3_0834, PAS_chr4_0152, PAS_chr4_0282, PAS_chr4_0821, PAS_c034_0002, PAS_c034_0013, PAS_c034_0015, PAS_c034_0019, PAS_c034_0021, PAS_c034_0025, PAS_c034_0026, PAS_c034_0027, PAS_c034_0034, PAS_c034_0037

Microarray analysis - wt vs TF overexpression (indirect evidence; PMID 29280481). Strain P. pastoris CBS7435. Condition: Glucose starvation. Genes negatively regulated (5):
PAS_chr3_0449, PAS_c157_0002, PAS_c034_0010, PAS_c034_0014, PAS_c034_0024

dTOM reporter: WT vs TF overexpression mutant (indirect evidence; PMID 29280481). Strain P. pastoris CBS7435. Condition: Glucose starvation. Genes positively regulated (1):
PAS_chr4_0821

Microarray analysis - wt vs TF overexpression (indirect evidence; PMID 29280481). Strain P. pastoris CBS7435. Condition: Glucose starvation. Genes regulated, sign not stated (1597):
PAS_chr1-3_0011, PAS_chr1-3_0013, PAS_chr1-3_0014, PAS_chr1-3_0015, PAS_chr1-3_0018, PAS_chr1-3_0023, PAS_chr1-3_0024, PAS_chr1-3_0025, PAS_chr1-3_0026, PAS_chr1-3_0028, PAS_chr1-3_0029, PAS_chr1-3_0031, PAS_chr1-3_0032, PAS_chr1-3_0037, PAS_chr1-3_0038, PAS_chr1-3_0046, PAS_chr1-3_0051, PAS_chr1-3_0052, PAS_chr1-3_0053, PAS_chr1-3_0054, PAS_chr1-3_0059, PAS_chr1-3_0066, PAS_chr1-3_0069, PAS_chr1-3_0073, PAS_chr1-3_0078,
PAS_chr1-3_0079, PAS_chr1-3_0081, PAS_chr1-3_0082, PAS_chr1-3_0083, PAS_chr1-3_0085, PAS_chr1-3_0087, PAS_chr1-3_0088, PAS_chr1-3_0089, PAS_chr1-3_0296, PAS_chr1-3_0297, PAS_chr1-3_0094, PAS_chr1-3_0096, PAS_chr1-3_0097, PAS_chr1-3_0098, PAS_chr1-3_0101, PAS_chr1-3_0106, PAS_chr1-3_0111, PAS_chr1-3_0112, PAS_chr1-3_0119, PAS_chr1-3_0120, PAS_chr1-3_0122, PAS_chr1-3_0125, PAS_chr1-3_0130, PAS_chr1-3_0131, PAS_chr1-3_0135,
PAS_chr1-3_0144, PAS_chr1-3_0148, PAS_chr1-3_0149, PAS_chr1-3_0151, PAS_chr1-3_0153, PAS_chr1-3_0155, PAS_chr1-3_0156, PAS_chr1-3_0166, PAS_chr1-3_0169, PAS_chr1-3_0177, PAS_chr1-3_0180, PAS_chr1-3_0182, PAS_chr1-3_0191, PAS_chr1-3_0192, PAS_chr1-3_0304, PAS_chr1-3_0201, PAS_chr1-3_0202, PAS_chr1-3_0203, PAS_chr1-3_0207, PAS_chr1-3_0213, PAS_chr1-3_0215, PAS_chr1-3_0216, PAS_chr1-3_0220, PAS_chr1-3_0221, PAS_chr1-3_0222,
PAS_chr1-3_0225, PAS_chr1-3_0226, PAS_chr1-3_0227, PAS_chr1-3_0230, PAS_chr1-3_0231, PAS_chr1-3_0232, PAS_chr1-3_0235, PAS_chr1-3_0236, PAS_chr1-3_0240, PAS_chr1-3_0241, PAS_chr1-3_0254, PAS_chr1-3_0267, PAS_chr1-3_0273, PAS_chr1-3_0275, PAS_chr1-1_0003, PAS_chr1-1_0006, PAS_chr1-1_0012, PAS_chr1-1_0013, PAS_chr1-1_0015, PAS_chr1-1_0019, PAS_chr1-1_0025, PAS_chr1-1_0029, PAS_chr1-1_0464, PAS_chr1-1_0467, PAS_chr1-1_0037,
PAS_chr1-1_0038, PAS_chr1-1_0043, PAS_chr1-1_0048, PAS_chr1-1_0051, PAS_chr1-1_0052, PAS_chr1-1_0053, PAS_chr1-1_0054, PAS_chr1-1_0055, PAS_chr1-1_0056, PAS_chr1-1_0059, PAS_chr1-1_0060, PAS_chr1-1_0069, PAS_chr1-1_0071, PAS_chr1-1_0079, PAS_chr1-1_0082, PAS_chr1-1_0086, PAS_chr1-1_0089, PAS_chr1-1_0090, PAS_chr1-1_0091, PAS_chr1-1_0097, PAS_chr1-1_0103, PAS_chr1-1_0105, PAS_chr1-1_0111, PAS_chr1-1_0113, PAS_chr1-1_0117,
PAS_chr1-1_0118, PAS_chr1-1_0474, PAS_chr1-1_0120, PAS_chr1-1_0122, PAS_chr1-1_0129, PAS_chr1-1_0478, PAS_chr1-1_0130, PAS_chr1-1_0131, PAS_chr1-1_0134, PAS_chr1-1_0135, PAS_chr1-1_0139, PAS_chr1-1_0151, PAS_chr1-1_0154, PAS_chr1-1_0157, PAS_chr1-1_0163, PAS_chr1-1_0165, PAS_chr1-1_0166, PAS_chr1-1_0169, PAS_chr1-1_0171, PAS_chr1-1_0173, PAS_chr1-1_0174, PAS_chr1-1_0181, PAS_chr1-1_0182, PAS_chr1-1_0480, PAS_chr1-1_0184,
PAS_chr1-1_0187, PAS_chr1-1_0192, PAS_chr1-1_0196, PAS_chr1-1_0197, PAS_chr1-1_0200, PAS_chr1-1_0483, PAS_chr1-1_0202, PAS_chr1-1_0209, PAS_chr1-1_0212, PAS_chr1-1_0217, PAS_chr1-1_0220, PAS_chr1-1_0225, PAS_chr1-1_0230, PAS_chr1-1_0231, PAS_chr1-1_0234, PAS_chr1-1_0245, PAS_chr1-1_0249, PAS_chr1-1_0251, PAS_chr1-1_0257, PAS_chr1-1_0259, PAS_chr1-1_0261, PAS_chr1-1_0262, PAS_chr1-1_0264, PAS_chr1-1_0279, PAS_chr1-1_0280,
PAS_chr1-1_0284, PAS_chr1-1_0287, PAS_chr1-1_0493, PAS_chr1-1_0289, PAS_chr1-1_0297, PAS_chr1-1_0495, PAS_chr1-1_0300, PAS_chr1-1_0303, PAS_chr1-1_0304, PAS_chr1-1_0306, PAS_chr1-1_0308, PAS_chr1-1_0309, PAS_chr1-1_0310, PAS_chr1-1_0311, PAS_chr1-1_0312, PAS_chr1-1_0314, PAS_chr1-1_0317, PAS_chr1-1_0319, PAS_chr1-1_0320, PAS_chr1-1_0324, PAS_chr1-1_0327, PAS_chr1-1_0328, PAS_chr1-1_0332, PAS_chr1-1_0336, PAS_chr1-1_0351,
PAS_chr1-1_0352, PAS_chr1-1_0353, PAS_chr1-1_0358, PAS_chr1-1_0359, PAS_chr1-1_0366, PAS_chr1-1_0367, PAS_chr1-1_0368, PAS_chr1-1_0377, PAS_chr1-1_0389, PAS_chr1-1_0390, PAS_chr1-1_0391, PAS_chr1-1_0392, PAS_chr1-1_0393, PAS_chr1-1_0394, PAS_chr1-1_0395, PAS_chr1-1_0396, PAS_chr1-1_0402, PAS_chr1-1_0403, PAS_chr1-1_0411, PAS_chr1-1_0417, PAS_chr1-1_0418, PAS_chr1-1_0420, PAS_chr1-1_0426, PAS_chr1-1_0435, PAS_chr1-1_0441,
PAS_chr1-1_0443, PAS_chr1-1_0447, PAS_chr1-1_0448, PAS_chr1-1_0456, PAS_chr1-4_0007, PAS_chr1-4_0008, PAS_chr1-4_0009, PAS_chr1-4_0010, PAS_chr1-4_0011, PAS_chr1-4_0013, PAS_chr1-4_0014, PAS_chr1-4_0017, PAS_chr1-4_0021, PAS_chr1-4_0023, PAS_chr1-4_0030, PAS_chr1-4_0040, PAS_chr1-4_0041, PAS_chr1-4_0042, PAS_chr1-4_0044, PAS_chr1-4_0049, PAS_chr1-4_0061, PAS_chr1-4_0067, PAS_chr1-4_0068, PAS_chr1-4_0071, PAS_chr1-4_0075,
PAS_chr1-4_0076, PAS_chr1-4_0082, PAS_chr1-4_0093, PAS_chr1-4_0655, PAS_chr1-4_0096, PAS_chr1-4_0098, PAS_chr1-4_0099, PAS_chr1-4_0107, PAS_chr1-4_0108, PAS_chr1-4_0112, PAS_chr1-4_0113, PAS_chr1-4_0115, PAS_chr1-4_0122, PAS_chr1-4_0124, PAS_chr1-4_0125, PAS_chr1-4_0131, PAS_chr1-4_0132, PAS_chr1-4_0133, PAS_chr1-4_0138, PAS_chr1-4_0141, PAS_chr1-4_0142, PAS_chr1-4_0143, PAS_chr1-4_0144, PAS_chr1-4_0145, PAS_chr1-4_0146,
PAS_chr1-4_0148, PAS_chr1-4_0149, PAS_chr1-4_0150, PAS_chr1-4_0151, PAS_chr1-4_0153, PAS_chr1-4_0159, PAS_chr1-4_0162, PAS_chr1-4_0164, PAS_chr1-4_0168, PAS_chr1-4_0169, PAS_chr1-4_0171, PAS_chr1-4_0172, PAS_chr1-4_0173, PAS_chr1-4_0176, PAS_chr1-4_0181, PAS_chr1-4_0186, PAS_chr1-4_0188, PAS_chr1-4_0192, PAS_chr1-4_0193, PAS_chr1-4_0194, PAS_chr1-4_0196, PAS_chr1-4_0198, PAS_chr1-4_0199, PAS_chr1-4_0201, PAS_chr1-4_0204,
PAS_chr1-4_0206, PAS_chr1-4_0662, PAS_chr1-4_0215, PAS_chr1-4_0216, PAS_chr1-4_0218, PAS_chr1-4_0219, PAS_chr1-4_0222, PAS_chr1-4_0223, PAS_chr1-4_0663, PAS_chr1-4_0233, PAS_chr1-4_0234, PAS_chr1-4_0236, PAS_chr1-4_0242, PAS_chr1-4_0245, PAS_chr1-4_0247, PAS_chr1-4_0255, PAS_chr1-4_0257, PAS_chr1-4_0260, PAS_chr1-4_0263, PAS_chr1-4_0264, PAS_chr1-4_0665, PAS_chr1-4_0271, PAS_chr1-4_0279, PAS_chr1-4_0282, PAS_chr1-4_0283,
PAS_chr1-4_0284, PAS_chr1-4_0699, PAS_chr1-4_0286, PAS_chr1-4_0287, PAS_chr1-4_0666, PAS_chr1-4_0290, PAS_chr1-4_0667, PAS_chr1-4_0298, PAS_chr1-4_0299, PAS_chr1-4_0301, PAS_chr1-4_0303, PAS_chr1-4_0305, PAS_chr1-4_0309, PAS_chr1-4_0314, PAS_chr1-4_0315, PAS_chr1-4_0316, PAS_chr1-4_0319, PAS_chr1-4_0330, PAS_chr1-4_0332, PAS_chr1-4_0336, PAS_chr1-4_0338, PAS_chr1-4_0672, PAS_chr1-4_0340, PAS_chr1-4_0346, PAS_chr1-4_0347,
PAS_chr1-4_0350, PAS_chr1-4_0354, PAS_chr1-4_0356, PAS_chr1-4_0357, PAS_chr1-4_0362, PAS_chr1-4_0363, PAS_chr1-4_0364, PAS_chr1-4_0365, PAS_chr1-4_0368, PAS_chr1-4_0369, PAS_chr1-4_0383, PAS_chr1-4_0384, PAS_chr1-4_0394, PAS_chr1-4_0678, PAS_chr1-4_0402, PAS_chr1-4_0407, PAS_chr1-4_0679, PAS_chr1-4_0415, PAS_chr1-4_0416, PAS_chr1-4_0420, PAS_chr1-4_0425, PAS_chr1-4_0426, PAS_chr1-4_0428, PAS_chr1-4_0434, PAS_chr1-4_0435,
PAS_chr1-4_0436, PAS_chr1-4_0438, PAS_chr1-4_0440, PAS_chr1-4_0442, PAS_chr1-4_0446, PAS_chr1-4_0448, PAS_chr1-4_0449, PAS_chr1-4_0450, PAS_chr1-4_0453, PAS_chr1-4_0454, PAS_chr1-4_0457, PAS_chr1-4_0458, PAS_chr1-4_0459, PAS_chr1-4_0464, PAS_chr1-4_0467, PAS_chr1-4_0473, PAS_chr1-4_0474, PAS_chr1-4_0475, PAS_chr1-4_0481, PAS_chr1-4_0482, PAS_chr1-4_0486, PAS_chr1-4_0684, PAS_chr1-4_0488, PAS_chr1-4_0496, PAS_chr1-4_0497,
PAS_chr1-4_0503, PAS_chr1-4_0511, PAS_chr1-4_0516, PAS_chr1-4_0517, PAS_chr1-4_0521, PAS_chr1-4_0524, PAS_chr1-4_0686, PAS_chr1-4_0531, PAS_chr1-4_0537, PAS_chr1-4_0538, PAS_chr1-4_0545, PAS_chr1-4_0689, PAS_chr1-4_0547, PAS_chr1-4_0548, PAS_chr1-4_0549, PAS_chr1-4_0564, PAS_chr1-4_0567, PAS_chr1-4_0568, PAS_chr1-4_0569, PAS_chr1-4_0572, PAS_chr1-4_0577, PAS_chr1-4_0579, PAS_chr1-4_0580, PAS_chr1-4_0586, PAS_chr1-4_0691,
PAS_chr1-4_0589, PAS_chr1-4_0692, PAS_chr1-4_0597, PAS_chr1-4_0598, PAS_chr1-4_0600, PAS_chr1-4_0601, PAS_chr1-4_0606, PAS_chr1-4_0608, PAS_chr1-4_0609, PAS_chr1-4_0610, PAS_chr1-4_0616, PAS_chr1-4_0619, PAS_chr1-4_0624, PAS_chr1-4_0631, PAS_chr1-4_0632, PAS_chr1-4_0633, PAS_chr1-4_0639, PAS_chr1-4_0642, PAS_chr1-4_0644, PAS_chr1-4_0646, PAS_c121_0009, PAS_c121_0010, PAS_c121_0012, PAS_c121_0015, PAS_FragB_0004,
PAS_FragB_0005, PAS_FragB_0008, PAS_FragB_0009, PAS_FragB_0011, PAS_FragB_0012, PAS_FragB_0019, PAS_FragB_0073, PAS_FragB_0026, PAS_FragB_0030, PAS_FragB_0031, PAS_FragB_0032, PAS_FragB_0075, PAS_FragB_0056, PAS_FragB_0061, PAS_FragB_0077, PAS_FragB_0066, PAS_chr2-1_0008, PAS_chr2-1_0014, PAS_chr2-1_0016, PAS_chr2-1_0017, PAS_chr2-1_0022, PAS_chr2-1_0029, PAS_chr2-1_0031, PAS_chr2-1_0032, PAS_chr2-1_0033,
PAS_chr2-1_0036, PAS_chr2-1_0037, PAS_chr2-1_0038, PAS_chr2-1_0041, PAS_chr2-1_0047, PAS_chr2-1_0048, PAS_chr2-1_0051, PAS_chr2-1_0052, PAS_chr2-1_0054, PAS_chr2-1_0055, PAS_chr2-1_0057, PAS_chr2-1_0058, PAS_chr2-1_0065, PAS_chr2-1_0069, PAS_chr2-1_0070, PAS_chr2-1_0072, PAS_chr2-1_0077, PAS_chr2-1_0081, PAS_chr2-1_0085, PAS_chr2-1_0088, PAS_chr2-1_0089, PAS_chr2-1_0090, PAS_chr2-1_0093, PAS_chr2-1_0094, PAS_chr2-1_0095,
PAS_chr2-1_0099, PAS_chr2-1_0101, PAS_chr2-1_0102, PAS_chr2-1_0103, PAS_chr2-1_0809, PAS_chr2-1_0107, PAS_chr2-1_0810, PAS_chr2-1_0110, PAS_chr2-1_0114, PAS_chr2-1_0115, PAS_chr2-1_0118, PAS_chr2-1_0119, PAS_chr2-1_0129, PAS_chr2-1_0131, PAS_chr2-1_0132, PAS_chr2-1_0813, PAS_chr2-1_0136, PAS_chr2-1_0139, PAS_chr2-1_0141, PAS_chr2-1_0142, PAS_chr2-1_0143, PAS_chr2-1_0144, PAS_chr2-1_0149, PAS_chr2-1_0150, PAS_chr2-1_0151,
PAS_chr2-1_0163, PAS_chr2-1_0165, PAS_chr2-1_0814, PAS_chr2-1_0168, PAS_chr2-1_0175, PAS_chr2-1_0180, PAS_chr2-1_0185, PAS_chr2-1_0186, PAS_chr2-1_0188, PAS_chr2-1_0189, PAS_chr2-1_0192, PAS_chr2-1_0194, PAS_chr2-1_0195, PAS_chr2-1_0200, PAS_chr2-1_0202, PAS_chr2-1_0206, PAS_chr2-1_0207, PAS_chr2-1_0208, PAS_chr2-1_0210, PAS_chr2-1_0212, PAS_chr2-1_0213, PAS_chr2-1_0214, PAS_chr2-1_0817, PAS_chr2-1_0818, PAS_chr2-1_0222,
PAS_chr2-1_0225, PAS_chr2-1_0226, PAS_chr2-1_0229, PAS_chr2-1_0233, PAS_chr2-1_0819, PAS_chr2-1_0243, PAS_chr2-1_0246, PAS_chr2-1_0254, PAS_chr2-1_0255, PAS_chr2-1_0256, PAS_chr2-1_0258, PAS_chr2-1_0262, PAS_chr2-1_0269, PAS_chr2-1_0274, PAS_chr2-1_0276, PAS_chr2-1_0277, PAS_chr2-1_0279, PAS_chr2-1_0284, PAS_chr2-1_0285, PAS_chr2-1_0287, PAS_chr2-1_0288, PAS_chr2-1_0289, PAS_chr2-1_0823, PAS_chr2-1_0299, PAS_chr2-1_0301,
PAS_chr2-1_0825, PAS_chr2-1_0307, PAS_chr2-1_0309, PAS_chr2-1_0314, PAS_chr2-1_0315, PAS_chr2-1_0321, PAS_chr2-1_0827, PAS_chr2-1_0828, PAS_chr2-1_0324, PAS_chr2-1_0326, PAS_chr2-1_0329, PAS_chr2-1_0330, PAS_chr2-1_0333, PAS_chr2-1_0336, PAS_chr2-1_0342, PAS_chr2-1_0346, PAS_chr2-1_0351, PAS_chr2-1_0353, PAS_chr2-1_0355, PAS_chr2-1_0356, PAS_chr2-1_0358, PAS_chr2-1_0360, PAS_chr2-1_0831, PAS_chr2-1_0364, PAS_chr2-1_0366,
PAS_chr2-1_0371, PAS_chr2-1_0372, PAS_chr2-1_0375, PAS_chr2-1_0376, PAS_chr2-1_0377, PAS_chr2-1_0378, PAS_chr2-1_0380, PAS_chr2-1_0385, PAS_chr2-1_0387, PAS_chr2-1_0392, PAS_chr2-1_0394, PAS_chr2-1_0397, PAS_chr2-1_0400, PAS_chr2-1_0402, PAS_chr2-1_0405, PAS_chr2-1_0409, PAS_chr2-1_0417, PAS_chr2-1_0419, PAS_chr2-1_0423, PAS_chr2-1_0427, PAS_chr2-1_0430, PAS_chr2-1_0434, PAS_chr2-1_0437, PAS_chr2-1_0439, PAS_chr2-1_0443,
PAS_chr2-1_0444, PAS_chr2-1_0449, PAS_chr2-1_0453, PAS_chr2-1_0455, PAS_chr2-1_0458, PAS_chr2-1_0469, PAS_chr2-1_0473, PAS_chr2-1_0477, PAS_chr2-1_0478, PAS_chr2-1_0480, PAS_chr2-1_0485, PAS_chr2-1_0488, PAS_chr2-1_0851, PAS_chr2-1_0490, PAS_chr2-1_0491, PAS_chr2-1_0492, PAS_chr2-1_0493, PAS_chr2-1_0497, PAS_chr2-1_0503, PAS_chr2-1_0504, PAS_chr2-1_0507, PAS_chr2-1_0509, PAS_chr2-1_0511, PAS_chr2-1_0514, PAS_chr2-1_0515,
PAS_chr2-1_0516, PAS_chr2-1_0855, PAS_chr2-1_0858, PAS_chr2-1_0538, PAS_chr2-1_0539, PAS_chr2-1_0543, PAS_chr2-1_0545, PAS_chr2-1_0860, PAS_chr2-1_0547, PAS_chr2-1_0550, PAS_chr2-1_0552, PAS_chr2-1_0553, PAS_chr2-1_0555, PAS_chr2-1_0556, PAS_chr2-1_0558, PAS_chr2-1_0560, PAS_chr2-1_0861, PAS_chr2-1_0562, PAS_chr2-1_0565, PAS_chr2-1_0572, PAS_chr2-1_0574, PAS_chr2-1_0576, PAS_chr2-1_0582, PAS_chr2-1_0583, PAS_chr2-1_0585,
PAS_chr2-1_0589, PAS_chr2-1_0598, PAS_chr2-1_0606, PAS_chr2-1_0609, PAS_chr2-1_0867, PAS_chr2-1_0611, PAS_chr2-1_0616, PAS_chr2-1_0617, PAS_chr2-1_0619, PAS_chr2-1_0624, PAS_chr2-1_0871, PAS_chr2-1_0631, PAS_chr2-1_0633, PAS_chr2-1_0635, PAS_chr2-1_0640, PAS_chr2-1_0641, PAS_chr2-1_0643, PAS_chr2-1_0646, PAS_chr2-1_0652, PAS_chr2-1_0656, PAS_chr2-1_0667, PAS_chr2-1_0668, PAS_chr2-1_0672, PAS_chr2-1_0675, PAS_chr2-1_0676,
PAS_chr2-1_0678, PAS_chr2-1_0679, PAS_chr2-1_0682, PAS_chr2-1_0683, PAS_chr2-1_0684, PAS_chr2-1_0687, PAS_chr2-1_0689, PAS_chr2-1_0692, PAS_chr2-1_0693, PAS_chr2-1_0697, PAS_chr2-1_0879, PAS_chr2-1_0698, PAS_chr2-1_0700, PAS_chr2-1_0702, PAS_chr2-1_0704, PAS_chr2-1_0707, PAS_chr2-1_0714, PAS_chr2-1_0715, PAS_chr2-1_0716, PAS_chr2-1_0722, PAS_chr2-1_0726, PAS_chr2-1_0729, PAS_chr2-1_0736, PAS_chr2-1_0737, PAS_chr2-1_0739,
PAS_chr2-1_0742, PAS_chr2-1_0745, PAS_chr2-1_0882, PAS_chr2-1_0747, PAS_chr2-1_0748, PAS_chr2-1_0756, PAS_chr2-1_0764, PAS_chr2-1_0887, PAS_chr2-1_0782, PAS_chr2-1_0890, PAS_chr2-1_0784, PAS_chr2-1_0785, PAS_chr2-1_0787, PAS_chr2-1_0792, PAS_chr2-1_0794, PAS_chr2-1_0797, PAS_chr2-1_0801, PAS_chr2-1_0803, PAS_chr2-2_0445, PAS_chr2-2_0444, PAS_chr2-2_0443, PAS_chr2-2_0442, PAS_chr2-2_0441, PAS_chr2-2_0437, PAS_chr2-2_0434,
PAS_chr2-2_0433, PAS_chr2-2_0431, PAS_chr2-2_0426, PAS_chr2-2_0422, PAS_chr2-2_0420, PAS_chr2-2_0417, PAS_chr2-2_0497, PAS_chr2-2_0407, PAS_chr2-2_0406, PAS_chr2-2_0405, PAS_chr2-2_0403, PAS_chr2-2_0401, PAS_chr2-2_0398, PAS_chr2-2_0397, PAS_chr2-2_0395, PAS_chr2-2_0393, PAS_chr2-2_0387, PAS_chr2-2_0384, PAS_chr2-2_0383, PAS_chr2-2_0382, PAS_chr2-2_0370, PAS_chr2-2_0365, PAS_chr2-2_0364, PAS_chr2-2_0356, PAS_chr2-2_0354,
PAS_chr2-2_0353, PAS_chr2-2_0352, PAS_chr2-2_0351, PAS_chr2-2_0350, PAS_chr2-2_0349, PAS_chr2-2_0344, PAS_chr2-2_0339, PAS_chr2-2_0338, PAS_chr2-2_0337, PAS_chr2-2_0327, PAS_chr2-2_0325, PAS_chr2-2_0324, PAS_chr2-2_0319, PAS_chr2-2_0306, PAS_chr2-2_0301, PAS_chr2-2_0300, PAS_chr2-2_0299, PAS_chr2-2_0293, PAS_chr2-2_0289, PAS_chr2-2_0286, PAS_chr2-2_0487, PAS_chr2-2_0486, PAS_chr2-2_0283, PAS_chr2-2_0280, PAS_chr2-2_0279,
PAS_chr2-2_0276, PAS_chr2-2_0485, PAS_chr2-2_0274, PAS_chr2-2_0272, PAS_chr2-2_0484, PAS_chr2-2_0271, PAS_chr2-2_0267, PAS_chr2-2_0264, PAS_chr2-2_0260, PAS_chr2-2_0258, PAS_chr2-2_0247, PAS_chr2-2_0246, PAS_chr2-2_0244, PAS_chr2-2_0480, PAS_chr2-2_0241, PAS_chr2-2_0238, PAS_chr2-2_0236, PAS_chr2-2_0234, PAS_chr2-2_0233, PAS_chr2-2_0232, PAS_chr2-2_0230, PAS_chr2-2_0229, PAS_chr2-2_0228, PAS_chr2-2_0221, PAS_chr2-2_0475,
PAS_chr2-2_0220, PAS_chr2-2_0216, PAS_chr2-2_0215, PAS_chr2-2_0214, PAS_chr2-2_0213, PAS_chr2-2_0209, PAS_chr2-2_0207, PAS_chr2-2_0473, PAS_chr2-2_0200, PAS_chr2-2_0187, PAS_chr2-2_0186, PAS_chr2-2_0470, PAS_chr2-2_0177, PAS_chr2-2_0468, PAS_chr2-2_0173, PAS_chr2-2_0466, PAS_chr2-2_0161, PAS_chr2-2_0160, PAS_chr2-2_0465, PAS_chr2-2_0157, PAS_chr2-2_0156, PAS_chr2-2_0153, PAS_chr2-2_0147, PAS_chr2-2_0145, PAS_chr2-2_0140,
PAS_chr2-2_0139, PAS_chr2-2_0138, PAS_chr2-2_0137, PAS_chr2-2_0136, PAS_chr2-2_0134, PAS_chr2-2_0125, PAS_chr2-2_0119, PAS_chr2-2_0116, PAS_chr2-2_0112, PAS_chr2-2_0110, PAS_chr2-2_0102, PAS_chr2-2_0101, PAS_chr2-2_0097, PAS_chr2-2_0096, PAS_chr2-2_0093, PAS_chr2-2_0088, PAS_chr2-2_0085, PAS_chr2-2_0075, PAS_chr2-2_0455, PAS_chr2-2_0073, PAS_chr2-2_0070, PAS_chr2-2_0067, PAS_chr2-2_0062, PAS_chr2-2_0057, PAS_chr2-2_0054,
PAS_chr2-2_0053, PAS_chr2-2_0051, PAS_chr2-2_0048, PAS_chr2-2_0045, PAS_chr2-2_0043, PAS_chr2-2_0041, PAS_chr2-2_0038, PAS_chr2-2_0034, PAS_chr2-2_0033, PAS_chr2-2_0029, PAS_chr2-2_0027, PAS_chr2-2_0023, PAS_chr2-2_0019, PAS_chr2-2_0018, PAS_chr2-2_0017, PAS_chr2-2_0448, PAS_chr2-2_0016, PAS_chr2-2_0014, PAS_chr3_0006, PAS_chr3_0010, PAS_chr3_1144, PAS_chr3_0012, PAS_chr3_0018, PAS_chr3_0022, PAS_chr3_0023,
PAS_chr3_0026, PAS_chr3_0028, PAS_chr3_0032, PAS_chr3_0036, PAS_chr3_0040, PAS_chr3_0045, PAS_chr3_0046, PAS_chr3_0052, PAS_chr3_0055, PAS_chr3_0058, PAS_chr3_0063, PAS_chr3_0064, PAS_chr3_0067, PAS_chr3_0071, PAS_chr3_0073, PAS_chr3_1152, PAS_chr3_0079, PAS_chr3_0080, PAS_chr3_0082, PAS_chr3_0083, PAS_chr3_0085, PAS_chr3_0086, PAS_chr3_0092, PAS_chr3_0095, PAS_chr3_0098,
PAS_chr3_0099, PAS_chr3_0101, PAS_chr3_0108, PAS_chr3_0110, PAS_chr3_0111, PAS_chr3_0120, PAS_chr3_0123, PAS_chr3_0125, PAS_chr3_0126, PAS_chr3_0133, PAS_chr3_0135, PAS_chr3_0136, PAS_chr3_1155, PAS_chr3_0147, PAS_chr3_0162, PAS_chr3_0165, PAS_chr3_1157, PAS_chr3_0167, PAS_chr3_0168, PAS_chr3_0169, PAS_chr3_1158, PAS_chr3_0172, PAS_chr3_0177, PAS_chr3_0180, PAS_chr3_0181,
PAS_chr3_0188, PAS_chr3_0193, PAS_chr3_0200, PAS_chr3_0203, PAS_chr3_0206, PAS_chr3_0207, PAS_chr3_0216, PAS_chr3_0218, PAS_chr3_0220, PAS_chr3_0222, PAS_chr3_0224, PAS_chr3_0225, PAS_chr3_0227, PAS_chr3_0233, PAS_chr3_0250, PAS_chr3_0260, PAS_chr3_0262, PAS_chr3_0264, PAS_chr3_0265, PAS_chr3_0267, PAS_chr3_0268, PAS_chr3_0271, PAS_chr3_0272, PAS_chr3_0276, PAS_chr3_0278,
PAS_chr3_0279, PAS_chr3_0281, PAS_chr3_0283, PAS_chr3_0284, PAS_chr3_0288, PAS_chr3_0298, PAS_chr3_0307, PAS_chr3_0310, PAS_chr3_0312, PAS_chr3_0317, PAS_chr3_0327, PAS_chr3_0329, PAS_chr3_0330, PAS_chr3_0332, PAS_chr3_0335, PAS_chr3_0337, PAS_chr3_0339, PAS_chr3_1177, PAS_chr3_0341, PAS_chr3_0342, PAS_chr3_1178, PAS_chr3_0348, PAS_chr3_0352, PAS_chr3_0359, PAS_chr3_0360,
PAS_chr3_0361, PAS_chr3_0363, PAS_chr3_0365, PAS_chr3_0366, PAS_chr3_0372, PAS_chr3_0374, PAS_chr3_0376, PAS_chr3_0378, PAS_chr3_0382, PAS_chr3_0383, PAS_chr3_0389, PAS_chr3_0390, PAS_chr3_0391, PAS_chr3_0395, PAS_chr3_0399, PAS_chr3_0409, PAS_chr3_0410, PAS_chr3_0411, PAS_chr3_0414, PAS_chr3_0415, PAS_chr3_0417, PAS_chr3_0421, PAS_chr3_0422, PAS_chr3_0423, PAS_chr3_0425,
PAS_chr3_0433, PAS_chr3_0434, PAS_chr3_0440, PAS_chr3_0444, PAS_chr3_0445, PAS_chr3_0450, PAS_chr3_0451, PAS_chr3_0452, PAS_chr3_0453, PAS_chr3_0455, PAS_chr3_1191, PAS_chr3_0457, PAS_chr3_0463, PAS_chr3_0467, PAS_chr3_0469, PAS_chr3_0476, PAS_chr3_0477, PAS_chr3_0478, PAS_chr3_0488, PAS_chr3_0490, PAS_chr3_0494, PAS_chr3_0497, PAS_chr3_0503, PAS_chr3_1195, PAS_chr3_0506,
PAS_chr3_1196, PAS_chr3_0515, PAS_chr3_0516, PAS_chr3_0517, PAS_chr3_0521, PAS_chr3_0522, PAS_chr3_0524, PAS_chr3_0531, PAS_chr3_0534, PAS_chr3_0535, PAS_chr3_0537, PAS_chr3_0546, PAS_chr3_0547, PAS_chr3_1198, PAS_chr3_0550, PAS_chr3_0553, PAS_chr3_0560, PAS_chr3_0561, PAS_chr3_0562, PAS_chr3_0566, PAS_chr3_0569, PAS_chr3_0570, PAS_chr3_0578, PAS_chr3_0579, PAS_chr3_0581,
PAS_chr3_0583, PAS_chr3_0587, PAS_chr3_0589, PAS_chr3_0591, PAS_chr3_0597, PAS_chr3_0598, PAS_chr3_0599, PAS_chr3_0610, PAS_chr3_1201, PAS_chr3_0614, PAS_chr3_0620, PAS_chr3_0626, PAS_chr3_0627, PAS_chr3_1205, PAS_chr3_0634, PAS_chr3_0637, PAS_chr3_0640, PAS_chr3_0641, PAS_chr3_0642, PAS_chr3_0643, PAS_chr3_0646, PAS_chr3_0647, PAS_chr3_0648, PAS_chr3_0651, PAS_chr3_0652,
PAS_chr3_0656, PAS_chr3_1206, PAS_chr3_0662, PAS_chr3_0663, PAS_chr3_0665, PAS_chr3_0666, PAS_chr3_0668, PAS_chr3_0678, PAS_chr3_0680, PAS_chr3_0684, PAS_chr3_0688, PAS_chr3_0690, PAS_chr3_0693, PAS_chr3_0702, PAS_chr3_1210, PAS_chr3_0704, PAS_chr3_0709, PAS_chr3_0710, PAS_chr3_0716, PAS_chr3_0725, PAS_chr3_0726, PAS_chr3_0729, PAS_chr3_0730, PAS_chr3_0732, PAS_chr3_0734,
PAS_chr3_0738, PAS_chr3_0747, PAS_chr3_0756, PAS_chr3_0761, PAS_chr3_0763, PAS_chr3_0769, PAS_chr3_0776, PAS_chr3_0777, PAS_chr3_0781, PAS_chr3_1221, PAS_chr3_0783, PAS_chr3_0791, PAS_chr3_0795, PAS_chr3_0796, PAS_chr3_0797, PAS_chr3_0798, PAS_chr3_0799, PAS_chr3_0814, PAS_chr3_0816, PAS_chr3_0817, PAS_chr3_0822, PAS_chr3_1223, PAS_chr3_0825, PAS_chr3_0826, PAS_chr3_0831,
PAS_chr3_0836, PAS_chr3_0837, PAS_chr3_0841, PAS_chr3_0842, PAS_chr3_0843, PAS_chr3_0844, PAS_chr3_0848, PAS_chr3_1227, PAS_chr3_0854, PAS_chr3_0856, PAS_chr3_1228, PAS_chr3_0859, PAS_chr3_1230, PAS_chr3_0867, PAS_chr3_1231, PAS_chr3_0868, PAS_chr3_0869, PAS_chr3_0877, PAS_chr3_0878, PAS_chr3_0880, PAS_chr3_0881, PAS_chr3_0882, PAS_chr3_0885, PAS_chr3_0887, PAS_chr3_0888,
PAS_chr3_0891, PAS_chr3_0894, PAS_chr3_0896, PAS_chr3_0898, PAS_chr3_0902, PAS_chr3_0904, PAS_chr3_0906, PAS_chr3_0908, PAS_chr3_0912, PAS_chr3_0913, PAS_chr3_0914, PAS_chr3_0916, PAS_chr3_0918, PAS_chr3_0930, PAS_chr3_0939, PAS_chr3_0947, PAS_chr3_0950, PAS_chr3_0951, PAS_chr3_0952, PAS_chr3_0954, PAS_chr3_0955, PAS_chr3_0960, PAS_chr3_0961, PAS_chr3_0966, PAS_chr3_1245,
PAS_chr3_0971, PAS_chr3_0972, PAS_chr3_0974, PAS_chr3_0977, PAS_chr3_0983, PAS_chr3_0984, PAS_chr3_0986, PAS_chr3_0991, PAS_chr3_0994, PAS_chr3_0996, PAS_chr3_1001, PAS_chr3_1002, PAS_chr3_1004, PAS_chr3_1005, PAS_chr3_1006, PAS_chr3_1009, PAS_chr3_1011, PAS_chr3_1012, PAS_chr3_1013, PAS_chr3_1017, PAS_chr3_1019, PAS_chr3_1246, PAS_chr3_1020, PAS_chr3_1021, PAS_chr3_1022,
PAS_chr3_1023, PAS_chr3_1031, PAS_chr3_1032, PAS_chr3_1033, PAS_chr3_1037, PAS_chr3_1038, PAS_chr3_1040, PAS_chr3_1045, PAS_chr3_1053, PAS_chr3_1055, PAS_chr3_1058, PAS_chr3_1060, PAS_chr3_1063, PAS_chr3_1070, PAS_chr3_1071, PAS_chr3_1072, PAS_chr3_1073, PAS_chr3_1076, PAS_chr3_1078, PAS_chr3_1079, PAS_chr3_1080, PAS_chr3_1082, PAS_chr3_1085, PAS_chr3_1254, PAS_chr3_1089,
PAS_chr3_1099, PAS_chr3_1100, PAS_chr3_1106, PAS_chr3_1110, PAS_chr3_1113, PAS_chr3_1116, PAS_chr3_1118, PAS_chr3_1119, PAS_chr3_1120, PAS_chr3_1127, PAS_chr3_1132, PAS_chr3_1134, PAS_chr3_1136, PAS_chr3_1259, PAS_chr3_1139, PAS_chr3_1142, PAS_chr3_1143, PAS_c131_0002, PAS_c131_0003, PAS_c131_0011, PAS_c131_0013, PAS_c131_0021, PAS_c131_0020, PAS_chr4_0005, PAS_chr4_0006,
PAS_chr4_0911, PAS_chr4_0008, PAS_chr4_0009, PAS_chr4_0019, PAS_chr4_0023, PAS_chr4_0027, PAS_chr4_0034, PAS_chr4_0035, PAS_chr4_0040, PAS_chr4_0047, PAS_chr4_0049, PAS_chr4_0050, PAS_chr4_0051, PAS_chr4_0058, PAS_chr4_0059, PAS_chr4_0060, PAS_chr4_0062, PAS_chr4_0063, PAS_chr4_0070, PAS_chr4_0076, PAS_chr4_0077, PAS_chr4_0081, PAS_chr4_0082, PAS_chr4_0085, PAS_chr4_0918,
PAS_chr4_0087, PAS_chr4_0088, PAS_chr4_0098, PAS_chr4_0102, PAS_chr4_0103, PAS_chr4_0106, PAS_chr4_0109, PAS_chr4_0113, PAS_chr4_0115, PAS_chr4_0116, PAS_chr4_0920, PAS_chr4_0120, PAS_chr4_0123, PAS_chr4_0125, PAS_chr4_0129, PAS_chr4_0132, PAS_chr4_0137, PAS_chr4_0138, PAS_chr4_0147, PAS_chr4_0150, PAS_chr4_0155, PAS_chr4_0156, PAS_chr4_0170, PAS_chr4_0171, PAS_chr4_0173,
PAS_chr4_0174, PAS_chr4_0175, PAS_chr4_0922, PAS_chr4_0177, PAS_chr4_0178, PAS_chr4_0179, PAS_chr4_0923, PAS_chr4_0181, PAS_chr4_0182, PAS_chr4_0186, PAS_chr4_0188, PAS_chr4_0189, PAS_chr4_0192, PAS_chr4_0924, PAS_chr4_0196, PAS_chr4_0200, PAS_chr4_0203, PAS_chr4_0204, PAS_chr4_0208, PAS_chr4_0216, PAS_chr4_0218, PAS_chr4_0221, PAS_chr4_0227, PAS_chr4_0231, PAS_chr4_0233,
PAS_chr4_0238, PAS_chr4_0240, PAS_chr4_0241, PAS_chr4_0244, PAS_chr4_0932, PAS_chr4_0247, PAS_chr4_0248, PAS_chr4_0257, PAS_chr4_0259, PAS_chr4_0263, PAS_chr4_0269, PAS_chr4_0270, PAS_chr4_0271, PAS_chr4_0272, PAS_chr4_0273, PAS_chr4_0275, PAS_chr4_0286, PAS_chr4_0287, PAS_chr4_0293, PAS_chr4_0294, PAS_chr4_0298, PAS_chr4_0306, PAS_chr4_0312, PAS_chr4_0313, PAS_chr4_0314,
PAS_chr4_0317, PAS_chr4_0320, PAS_chr4_0326, PAS_chr4_0332, PAS_chr4_0335, PAS_chr4_0947, PAS_chr4_0337, PAS_chr4_0338, PAS_chr4_0339, PAS_chr4_0342, PAS_chr4_0344, PAS_chr4_0346, PAS_chr4_0347, PAS_chr4_0948, PAS_chr4_0352, PAS_chr4_0354, PAS_chr4_0355, PAS_chr4_0356, PAS_chr4_0357, PAS_chr4_0368, PAS_chr4_0951, PAS_chr4_0375, PAS_chr4_0376, PAS_chr4_0952, PAS_chr4_0381,
PAS_chr4_0382, PAS_chr4_0383, PAS_chr4_0384, PAS_chr4_0387, PAS_chr4_0388, PAS_chr4_0389, PAS_chr4_0392, PAS_chr4_0393, PAS_chr4_0394, PAS_chr4_0398, PAS_chr4_0403, PAS_chr4_0406, PAS_chr4_0409, PAS_chr4_0410, PAS_chr4_0416, PAS_chr4_0420, PAS_chr4_0422, PAS_chr4_0426, PAS_chr4_0433, PAS_chr4_0435, PAS_chr4_0438, PAS_chr4_0439, PAS_chr4_0443, PAS_chr4_0444, PAS_chr4_0451,
PAS_chr4_0453, PAS_chr4_0462, PAS_chr4_0463, PAS_chr4_0465, PAS_chr4_0467, PAS_chr4_0470, PAS_chr4_0471, PAS_chr4_0476, PAS_chr4_0482, PAS_chr4_0487, PAS_chr4_0488, PAS_chr4_0489, PAS_chr4_0494, PAS_chr4_0495, PAS_chr4_0496, PAS_chr4_0969, PAS_chr4_0499, PAS_chr4_0501, PAS_chr4_0503, PAS_chr4_0505, PAS_chr4_0511, PAS_chr4_0970, PAS_chr4_0514, PAS_chr4_0516, PAS_chr4_0521,
PAS_chr4_0529, PAS_chr4_0530, PAS_chr4_0976, PAS_chr4_0532, PAS_chr4_0537, PAS_chr4_0539, PAS_chr4_0541, PAS_chr4_0542, PAS_chr4_0544, PAS_chr4_0545, PAS_chr4_0548, PAS_chr4_0550, PAS_chr4_0551, PAS_chr4_0554, PAS_chr4_0557, PAS_chr4_0560, PAS_chr4_0561, PAS_chr4_0977, PAS_chr4_0570, PAS_chr4_0572, PAS_chr4_0575, PAS_chr4_0577, PAS_chr4_0581, PAS_chr4_0584, PAS_chr4_0979,
PAS_chr4_0588, PAS_chr4_0596, PAS_chr4_0598, PAS_chr4_0599, PAS_chr4_0602, PAS_chr4_0606, PAS_chr4_0610, PAS_chr4_0613, PAS_chr4_0616, PAS_chr4_0617, PAS_chr4_0619, PAS_chr4_0622, PAS_chr4_0624, PAS_chr4_0629, PAS_chr4_0631, PAS_chr4_0640, PAS_chr4_0641, PAS_chr4_0642, PAS_chr4_0650, PAS_chr4_0653, PAS_chr4_0655, PAS_chr4_0657, PAS_chr4_0658, PAS_chr4_0660, PAS_chr4_0661,
PAS_chr4_0663, PAS_chr4_0664, PAS_chr4_0981, PAS_chr4_0679, PAS_chr4_0684, PAS_chr4_0686, PAS_chr4_0687, PAS_chr4_0688, PAS_chr4_0690, PAS_chr4_0692, PAS_chr4_0695, PAS_chr4_0698, PAS_chr4_0699, PAS_chr4_0700, PAS_chr4_0703, PAS_chr4_0709, PAS_chr4_0711, PAS_chr4_0721, PAS_chr4_0731, PAS_chr4_0732, PAS_chr4_0733, PAS_chr4_0736, PAS_chr4_0738, PAS_chr4_0741, PAS_chr4_0743,
PAS_chr4_0748, PAS_chr4_0754, PAS_chr4_0756, PAS_chr4_0757, PAS_chr4_0759, PAS_chr4_0761, PAS_chr4_0763, PAS_chr4_0765, PAS_chr4_0767, PAS_chr4_0990, PAS_chr4_0774, PAS_chr4_0776, PAS_chr4_0777, PAS_chr4_0778, PAS_chr4_0780, PAS_chr4_0781, PAS_chr4_0783, PAS_chr4_0784, PAS_chr4_0786, PAS_chr4_0993, PAS_chr4_0995, PAS_chr4_0790, PAS_chr4_0791, PAS_chr4_0793, PAS_chr4_0794,
PAS_chr4_0797, PAS_chr4_0996, PAS_chr4_0805, PAS_chr4_0807, PAS_chr4_0809, PAS_chr4_0816, PAS_chr4_0818, PAS_chr4_0819, PAS_chr4_0832, PAS_chr4_0998, PAS_chr4_0837, PAS_chr4_0842, PAS_chr4_0846, PAS_chr4_0850, PAS_chr4_0851, PAS_chr4_0854, PAS_chr4_0857, PAS_chr4_0859, PAS_chr4_1000, PAS_chr4_0861, PAS_chr4_0862, PAS_chr4_0865, PAS_chr4_0866, PAS_chr4_0873, PAS_chr4_0875,
PAS_chr4_0887, PAS_chr4_0935, PAS_chr4_0889, PAS_chr4_0890, PAS_chr4_0891, PAS_chr4_0892, PAS_chr4_0902, PAS_chr4_0903, PAS_chr4_0906, PAS_FragD_0024, PAS_FragD_0023, PAS_FragD_0022, PAS_FragD_0021, PAS_FragD_0020, PAS_FragD_0019, PAS_FragD_0018, PAS_FragD_0016, PAS_FragD_0015, PAS_FragD_0012, PAS_FragD_0011, PAS_FragD_0003, PAS_FragD_0002
